RAF-independent MAPK1/3 activation

Organism: Homo sapiens
Source: Reactome R-HSA-112409; GO: ERK1 and ERK2 cascade (GO:0070371)

Depending upon the stimulus and cell type mitogen-activated protein kinases (MAPK) signaling pathway can transmit signals to regulate many different biological processes by virtue of their ability to target multiple effector proteins (Kyriakis JM & Avruch J 2012; Yoon and Seger 2006; Shaul YD & Seger R 2007; Arthur JS & Ley SC 2013). In particular, the extracellular signal-regulated kinases MAPK3(ERK1) and MAPK1 (ERK2) are involved in diverse cellular processes such as proliferation, differentiation, regulation of inflammatory responses, cytoskeletal remodeling, cell motility and invasion through the increase of matrix metalloproteinase production (Viala E & Pouyssegur J 2004; Hsu MC et al. 2006; Dawson CW et al.2008; Kuriakose T et al. 2014).The canonical RAF:MAP2K:MAPK1/3 cascade is stimulated by various extracellular stimuli including hormones, cytokines, growth factors, heat shock and UV irradiation triggering the GEF-mediated activation of RAS at the plasma membrane and leading to the activation of the RAF MAP3 kinases. However, many physiological and pathological stimuli have been found to activate MAPK1/3 independently of RAF and RAS (Dawson CW et al. 2008; Wang J et al. 2009; Kuriakose T et al. 2014). For example, AMP-activated protein kinase (AMPK), but not RAF1, was reported to regulate MAP2K1/2 and MAPK1/3 (MEK and ERK) activation in rat hepatoma H4IIE and human erythroleukemia K562 cells in response to autophagy stimuli (Wang J et al. 2009). Tumor progression locus 2 (TPL2, also known as MAP3K8 and COT) is another MAP3 kinase which promotes MAPK1/3 (ERK)-regulated immune responses downstream of toll-like receptors (TLR), TNF receptor and IL1beta signaling pathways (Gantke T et al. 2011).
In response to stimuli the cell surface receptors transmit signals inducing MAP3 kinases, e.g., TPL2, MEKK1, which in turn phosphorylate MAP2Ks (MEK1/2). MAP2K then phosphorylate and activate the MAPK1/3 (ERK1 and ERK2 MAPKs). Activated MAPK1/3 phosphorylate and regulate the activities of an ever growing pool of substrates that are estimated to comprise over 160 proteins (Yoon and Seger 2006). The majority of ERK substrates are nuclear proteins, but others are found in the cytoplasm and other organelles. Activated MAPK1/3 can translocate to the nucleus, where they phosphorylate and regulate various transcription factors, such as Ets family transcription factors (e.g., ELK1), ultimately leading to changes in gene expression (Zuber J et al. 2000).
Evidence (PubMed): 10655059, 18199641, 16377629, 19520853, 21135874, 22535895, 17112607, 22569528, 16393692, 15659800, 25378393, 23954936

Parent pathway: ERK1/ERK2 pathway
Child pathways:
- MAPK1 (ERK2) activation
- MAPK3 (ERK1) activation

Steps in order:

Step 1. p-T,Y MAPKs dimerize
Reaction: 2 p-T,Y MAPKs => p-ERK dimer
Compartment: cytosol
Phosphorylated MAPK monomers can dimerize - generally into MAPK1 and MAPK3 homodimers, as the heterodimer is unstable- but the physiological significance of dimerization is unclear (Khokhlatchev et al, 1998; reviewed Rosokoski, 2012b). MAPKs have both cytosolic and nuclear targets and dimerization may be particularly important for MAPK-dependent phosphorylation of cytosolic targets. Phosphorylation of cytosolic MAPK targets appears to happen predominantly in the context of larger scaffolding complexes, and since the scaffolds and cytosolic MAPK substrates contact the same hydrophobic surface of MAPK, dimerization is necessary to allow assembly of a functional complex (Casar et al, 2008; Lidke et al, 2010; reviewed in Casar et al, 2009). Consistent with this, disrupting either MAPK dimerization or the MAPK interaction with the scaffolding protein abrogated proliferation and transformation (Casar et al, 2008). Note that, for simplicity in this diagram, dimerization is shown as happening between free cytosolic monomers of activated MAPK rather than in the context of the scaffolding complex.
Although predominantly cytoplasmic in resting cells, a proportion of activated MAPK translocates to the nucleus upon stimulation where it activates nuclear targets. Despite early studies to the suggesting that dimerization was required for nuclear translocation, a few recent papers have challenged this notion (Lenormand et al, 1993; Chen et al, 1992; Khokhlatchev et al, 1998; Casar et al, 2008; Lidke et al, 2010; Burack and Shaw, 2005; reviewed in Roskoski, 2012b).
Where:
  p-T,Y MAPKs = any of p-T202,Y204-MAPK3, p-T185,Y187-MAPK1
  p-T202,Y204-MAPK3: with O-phospho-L-threonine at 202, O4'-phospho-L-tyrosine at 204
  p-T185,Y187-MAPK1: with O-phospho-L-threonine at 185, O4'-phospho-L-tyrosine at 187
  p-ERK dimer = any of phospho-ERK-1 dimer, p-T185,Y187 MAPK1 dimer
  phospho-ERK-1 dimer = complex of 2 p-T202,Y204-MAPK3
  p-T185,Y187 MAPK1 dimer = complex of 2 p-T185,Y187-MAPK1
Evidence (PubMed): 1545823, 9604935, 22569528, 8394845, 19279408, 15546878, 18775330, 19920141
Follows, from another pathway: Dissociation of phosphorylated MAP2Ks and MAPKs (in Frs2-mediated activation); Dissociation of RAS:RAF complex (in MAP2K and MAPK activation); Dissociation of p-T,Y-MAPK3:MAP2K1 (in MAPK3 (ERK1) activation); Dissociation of p-T,Y-MAPK1:p-S,T-MAP2K2 (in MAPK1 (ERK2) activation)
Followed by: step 2, step 4, step 5
Leads on, in another pathway, to: Activated ERK1/2 threonine-phosphorylates FGFR2-associated FRS2 (in Negative regulation of FGFR2 signaling); MAPKs phosphorylate ETS1 and ETS2 (in Oncogene Induced Senescence); p-T,Y MAPK dimers translocate to nucleus (in Frs2-mediated activation); Activated ERKs phosphorylate ERF (in Oncogene Induced Senescence); PTPN7 binds p-T,Y-MAPK (in Negative regulation of MAPK pathway); ERKs phosphorylate RSKs (in RSK activation); Activated ERK1/2 threonine-phosphorylates FGFR3-associated FRS2 (in Negative regulation of FGFR3 signaling); Activated ERK1/2 threonine-phosphorylates FGFR1-associated FRS2 (in Negative regulation of FGFR1 signaling); Activated ERK1/2 threonine-phosphorylates FGFR4-associated FRS2 (in Negative regulation of FGFR4 signaling)

Step 2. Phosphorylated MAPKs translocate into the nucleus
Reaction: p-T,Y MAPK monomers and dimers [cytosol] => p-T,Y MAPK monomers and dimers [nucleoplasm]
Negative regulators: p-T,Y MAPK monomers and dimers:PEA15 [cytosol] (active unit: PEA15)
After phosphorylation by MAP2Ks, a proportion of activated MAPK translocates into the nucleus where it activates nuclear targets (reviewed in Roskoski, 2012b). MAPKs, which lack a nuclear localization signal (NLS), may 'piggyback' into the nucleus in complex with other nuclear-targeted proteins or may translocate by virtue of interaction with components of the nuclear pore complex (Brunet et al, 1999; Adachi et al, 1999; Matsubayashi et al, 2001; Whitehurst et al, 2002; Khokhlatchev et al, 1998; reviewed in Roskoski, 2012b). Although dimerization of MAPKs was thought to be critical for nuclear translocation, a number of studies have now challenged the physiological relevance of MAPK dimerization and this remains an area of uncertainty (Lenormand et al, 1993; Chen et al, 1992; Casar et al, 2008; Lidke et al, 2010; Burack and Shaw, 2005; reviewed in Casar et al, 2009; Roskoski, 2012b)
Where:
  p-T,Y MAPK monomers and dimers = any of p-ERK dimer, p-T,Y MAPKs
  p-T,Y MAPK monomers and dimers:PEA15 = complex of PEA15, p-T,Y MAPK monomers and dimers
Evidence (PubMed): 1545823, 10508167, 22569528, 11546808, 9604935, 9927426, 8394845, 19279408, 15546878, 12032311, 18775330, 19920141
Followed by: step 3
Leads on, in another pathway, to: MAPK3 (ERK1) and MAPK1 (ERK2) phosphorylate CEBPB (in Senescence-Associated Secretory Phenotype (SASP)); c-FOS activation by phospho ERK1/2 (in Activation of the AP-1 family of transcription factors); Activated ERKs phosphorylate RUNX2 (in RUNX2 regulates osteoblast differentiation); Phosphorylated MAPKs phosphorylate ATF-2 (in Activation of the AP-1 family of transcription factors); ERK1/2/5 activate RSK1/2/3 (in ERK/MAPK targets); ERK1/2 activates ELK1 (in ERK/MAPK targets); ERK1/2 phosphorylates MSK1 (in NCAM signaling for neurite out-growth)

Step 3. Nuclear DUSPs dephosphorylate MAPKs
Reaction: p-T,Y MAPK monomers and dimers [nucleoplasm] + H2O [cytosol] => Pi [nucleoplasm] + MAPK monomers and dimers [nucleoplasm]
Enzyme or catalyst: nuclear MAPK DUSPs [nucleoplasm], protein tyrosine/serine/threonine phosphatase activity (EC 3.1.3)
MAPKs are inactivated by dephosphorylation of the activation loop T and Y residues by dual-specificity MAPK phosphatases (DUSPs) (reviewed in Roskoski, 2012b). Class 1 DUSPs, including DUSP 1, 2, 4 and 5 are nuclear and are generally activated by the same extracellular stimuli that promote MAPK signaling, establishing a negative feedback loop. DUSP5 is specific for MAPK3 and 1, while the other class 1 enzymes have broad specificity. Nuclear MAPKs may also be inactivated by nuclear forms of class III DUSPs, including DUSP8, 10 and 16, although the preferred substrate of these enzymes are the p38 and JNK MAP kinases (reviewed in Bermudez et al, 2010; Kondoh and Nishida, 2007).
Where:
  MAPK monomers and dimers = any of MAPK1, MAPK3, MAPK1 dimer, MAPK3 dimer
  MAPK1 dimer = complex of 2 MAPK1
  MAPK3 dimer = complex of 2 MAPK3
  nuclear MAPK DUSPs = any of DUSP5, DUSP1, DUSP2, DUSP4, DUSP8, DUSP10, DUSP16
Evidence (PubMed): 17208316, 22569528, 20463170

Step 4. Cytosolic DUSPs dephosphorylate MAPKs
Reaction: p-T,Y MAPK monomers and dimers + H2O => MAPK monomers and dimers + Pi
Compartment: cytosol
Enzyme or catalyst: cytosolic MAPK DUSPs, protein tyrosine/serine/threonine phosphatase activity (EC 3.1.3)
MAPKs are inactivated by dephosphorylation of the activation loop T and Y residues by dual-specificity MAPK phosphatases (DUSPs) (reviewed in Roskoski, 2012b). Cytosolic MAPKs are dephosphorylated by the MAPK-specific class II DUSPs 6,7 and 9, but may also be dephosphorylated by cytosolic forms of class III DUSPs 8, 10 and 16, which preferentially dephosphorylate p38 and JNK MAP kinases (reviewed in Bermudez et al, 2010; Kandoh and Nishida, 2007).
Where:
  cytosolic MAPK DUSPs = any of DUSP6, DUSP7, DUSP9, DUSP16, DUSP10, DUSP8
Evidence (PubMed): 17208316, 22569528, 20463170

Step 5. PEA15 binds MAPK monomers and dimers
Reaction: PEA15 + p-T,Y MAPK monomers and dimers => p-T,Y MAPK monomers and dimers:PEA15
Compartment: cytosol
PEA15 is a cytoplasmic anchor that binds directly to activated MAPKs prevents their translocation into the nucleus (Formstecher et al, 2001; Whitehurst et al, 2004; Hill et al, 2002; Chou et al, 2003). PEA15 also protects phosphorylated MAPKs in the cytoplasm from inactivating dephosphorylation (Mace et al, 2013). In this way, binding of PEA15 promotes phosphorylation of cytoplasmic MAPK targets at the expense of nuclear ones.
Evidence (PubMed): 14707138, 23575685, 14506247, 11702783

Participating genes (sub-pathways included) (23): CDK1, DUSP1, DUSP10, DUSP16, DUSP2, DUSP4, DUSP5, DUSP6, DUSP7, DUSP8, DUSP9, IL6, IL6R, IL6ST, JAK1, JAK2, MAP2K1, MAP2K2, MAPK1, MAPK3, PEA15, PTPN11, TYK2